Reaction: tetracenomycin F1 (MNXM1371568) + O2 (MNXM735438) = H(+) (MNXM1) + tetracenomycin D3 (MNXM4113) + H2O (WATER)
Mass and charge balanced.
Compounds:
- tetracenomycin F1 (MNXM1371568; chebi:74931), C20H13O7, charge -1, SMILES CC1=C2C(=CC(O)=C1C(=O)[O-])C=C1CC3=C(C(=O)C1=C2O)C(O)=CC(O)=C3
- O2 (MNXM735438; chebi:15379), O2, charge 0, SMILES O=O
- H(+) (MNXM1; mnx:PROTON), H, charge 1, SMILES [H+]
- tetracenomycin D3 (MNXM4113; chebi:77990), C20H10O8, charge -2, SMILES CC1=C2C(=CC(O)=C1C(=O)[O-])C=C1C(=O)C3=C(C(=O)C1=C2O)C(O)=CC([O-])=C3
- H2O (WATER; mnx:WATER), H2O, charge 0, SMILES [H]O[H]

The same reaction in each source database:
- KEGG: Tetracenomycin F1 + Oxygen <=> Tetracenomycin D3 + H2O
- Rhea: tetracenomycin F1 + O2 = tetracenomycin D3 + H2O + H(+)
- ModelSEED: O2 + Tetracenomycin F1 = H2O + Tetracenomycin D3

Names: tetracenomycin-F1:oxygen C5-monooxygenase; ElmH; tetracenomycin-F1 monooxygenase
EC numbers: 1.13.12.21 (tetracenomycin-F1 monooxygenase)
Source identifiers: KEGG R06700, Rhea 37447, ModelSEED rxn39761
MetaNetX MNXR197973
